Purine and Pyrimidine Biosynthesis in Escherichia coli SE15
Subsystem of iECSF_1327, a genome-scale metabolic model of Escherichia coli SE15. It holds 26 reactions and 22 genes.

reaction | equation | compartment | EC | gene rule | PMID
Phosphoribosylaminoimidazole carboxylase (mutase rxn) | 5-amino-1-(5-phospho-D-ribosyl)imidazole-4-carboxylate ⇌ 5-phosphoribosyl-5-carboxyaminoimidazole | cytosol | 5.4.99.18 | ECSF_0485 | -
Aspartate carbamoyltransferase | L-Aspartate + Carbamoyl phosphate → N-Carbamoyl-L-aspartate + H+ + Phosphate | cytosol | 2.1.3.2 | (ECSF_4133 and ECSF_4134) or ECSF_4134 | -
Dihydroorotase | (S)-Dihydroorotate + H2O ⇌ N-Carbamoyl-L-aspartate + H+ | cytosol | 3.5.2.3 | ECSF_0961 | -
CTP synthase (glutamine) | ATP + L-Glutamine + H2O + UTP → ADP + CTP + L-Glutamate + 2 H+ + Phosphate | cytosol | 6.3.4.2 | ECSF_2573 | -
Dihydoorotic acid dehydrogenase (quinone8) | (S)-Dihydroorotate + Ubiquinone-8 → Orotate + Ubiquinol-8 | cytosol | - | ECSF_0859 | -
Orotate phosphoribosyltransferase | Orotidine 5'-phosphate + Diphosphate ⇌ Orotate + 5-Phospho-alpha-D-ribose 1-diphosphate | cytosol | 2.4.2.10 | ECSF_3478 | -
Glutamine phosphoribosyldiphosphate amidotransferase | L-Glutamine + H2O + 5-Phospho-alpha-D-ribose 1-diphosphate → L-Glutamate + Diphosphate + 5-Phospho-beta-D-ribosylamine | cytosol | 2.4.2.14 | ECSF_2188 | -
Phosphoribosylglycinamide synthase | ATP + Glycine + 5-Phospho-beta-D-ribosylamine ⇌ ADP + N1-(5-Phospho-D-ribosyl)glycinamide + H+ + Phosphate | cytosol | 6.3.4.13 | ECSF_3859 | -
Phosphoribosylglycinamide formyltransferase | 10-Formyltetrahydrofolate + N1-(5-Phospho-D-ribosyl)glycinamide ⇌ N2-Formyl-N1-(5-phospho-D-ribosyl)glycinamide + H+ + 5,6,7,8-Tetrahydrofolate | cytosol | 2.1.2.2 | ECSF_2341 | -
Phosphoribosylformylglycinamidine synthase | ATP + N2-Formyl-N1-(5-phospho-D-ribosyl)glycinamide + L-Glutamine + H2O → ADP + 2-(Formamido)-N1-(5-phospho-D-ribosyl)acetamidine + L-Glutamate + H+ + Phosphate | cytosol | 6.3.5.3 | ECSF_2396 | -
Phosphoribosylaminoimidazole synthase | ATP + 2-(Formamido)-N1-(5-phospho-D-ribosyl)acetamidine → ADP + 5-amino-1-(5-phospho-D-ribosyl)imidazole + 2 H+ + Phosphate | cytosol | 6.3.3.1 | ECSF_2340 | -
Phosphoribosylaminoimidazole carboxylase | 5-amino-1-(5-phospho-D-ribosyl)imidazole + ATP + Bicarbonate → 5-phosphoribosyl-5-carboxyaminoimidazole + ADP + H+ + Phosphate | cytosol | 6.3.4.18 | ECSF_0484 | -
Phosphoribosylaminoimidazolecarboxamide formyltransferase | 10-Formyltetrahydrofolate + 5-Amino-1-(5-Phospho-D-ribosyl)imidazole-4-carboxamide ⇌ 5-Formamido-1-(5-phospho-D-ribosyl)imidazole-4-carboxamide + 5,6,7,8-Tetrahydrofolate | cytosol | 2.1.2.3 | ECSF_3860 | -
IMP cyclohydrolase | H2O + IMP ⇌ 5-Formamido-1-(5-phospho-D-ribosyl)imidazole-4-carboxamide | cytosol | 2.1.2.3, 3.5.4.10 | ECSF_3860 | -
GAR transformylase-T | ATP + Formate + N1-(5-Phospho-D-ribosyl)glycinamide → ADP + N2-Formyl-N1-(5-phospho-D-ribosyl)glycinamide + H+ + Phosphate | cytosol | 2.1.2.- | ECSF_1707 | -
Dihydroorotic acid (menaquinone-8) | (S)-Dihydroorotate + Menaquinone 8 → Menaquinol 8 + Orotate | cytosol | - | ECSF_0859 | -
Phosphoribosylaminoimidazolesuccinocarboxamide synthase | 5-amino-1-(5-phospho-D-ribosyl)imidazole-4-carboxylate + L-Aspartate + ATP → (S)-2-[5-Amino-1-(5-phospho-D-ribosyl)imidazole-4-carboxamido]succinate + ADP + H+ + Phosphate | cytosol | 6.3.2.6 | ECSF_2329 | -
Adenylosuccinate lyase | (S)-2-[5-Amino-1-(5-phospho-D-ribosyl)imidazole-4-carboxamido]succinate ⇌ 5-Amino-1-(5-Phospho-D-ribosyl)imidazole-4-carboxamide + Fumarate | cytosol | 4.3.2.2 | ECSF_1031 | -
Adenylsuccinate lyase | N6-(1,2-Dicarboxyethyl)-AMP ⇌ AMP + Fumarate | cytosol | 4.3.2.2 | ECSF_1031 | -
Fumarate dependent DHORD | (S)-Dihydroorotate + Fumarate → Orotate + Succinate | cytosol | 1.3.98.1 | - | -
Phosphoribosylaminoimidazolesuccinocarboxamide synthase | 5-amino-1-(5-phospho-D-ribosyl)imidazole-4-carboxylate + L-Aspartate + ATP ⇌ (S)-2-[5-Amino-1-(5-phospho-D-ribosyl)imidazole-4-carboxamido]succinate + ADP + H+ + Phosphate | cytosol | 6.3.2.6 | ECSF_2329 | -
Orotidine-5'-phosphate decarboxylase | H+ + Orotidine 5'-phosphate → CO2 + UMP | cytosol | 4.1.1.23 | ECSF_1264 | -
Adenylosuccinate synthase | L-Aspartate + GTP + IMP → N6-(1,2-Dicarboxyethyl)-AMP + GDP + 2 H+ + Phosphate | cytosol | 6.3.4.4 | ECSF_4063 | -
GMP reductase | GMP + 2 H+ + NADPH → IMP + NADP+ + Ammonium | cytosol | 1.7.1.7 | ECSF_0113 | -
IMP dehydrogenase | H2O + IMP + NAD+ → H+ + NADH + Xanthosine 5'-phosphate | cytosol | 1.1.1.205 | ECSF_2349 | -
GMP synthase | ATP + L-Glutamine + H2O + Xanthosine 5'-phosphate → AMP + L-Glutamate + GMP + 2 H+ + Diphosphate | cytosol | 6.3.5.2 | ECSF_2348 | -

Genes: ECSF_1031, ECSF_4063, ECSF_3860, ECSF_0484, ECSF_0485, ECSF_4133, ECSF_4134, ECSF_2573, ECSF_0859, ECSF_0961, ECSF_2341, ECSF_1707, ECSF_2188, ECSF_0113, ECSF_2348, ECSF_2349, ECSF_3859, ECSF_2340, ECSF_2329, ECSF_2396, ECSF_1264, ECSF_3478